Organism: Homo sapiens

Regulation collected from pathway and interaction resources:
PLK1 (Serine/threonine-protein kinase PLK1) acts on [this gene product] [HPRD, PhosphoPoint, SPIKE; PMID 11205743, 16713569]
Signalling regulators without a cited paper, each inhibits [this gene product]: SNCA [Wang]
AR (Androgen receptor) regulates transcription of [this gene product] [HTRIdb; PMID 20610535]
FOXP3 (Forkhead box protein P3) regulates transcription of [this gene product] [HTRIdb; PMID 20554955]
Small molecules without a cited paper, each acts on [this gene product]: 11556711, 25183872, 387447 [CancerDrugsDB]
Binding partners, no direction known: CALCOCO2 [HPRD, HuRI, IntAct, SPIKE; PMID 16189514, 32296183, 17145710]; CCDC102B [HuRI, IntAct; PMID 25416956, 32296183]; CCDC85B [HPRD, SPIKE; PMID 16189514]; CCNH [HPRD, HuRI, IntAct, SPIKE; PMID 16189514, 25416956, 32296183, 16713569]; CEP70 [HuRI, IntAct; PMID 25416956, 32296183]; COIL [HPRD, SPIKE; PMID 16713569]; DLEU1 [HPRD, SPIKE; PMID 16169070, 16713569]; HOMER3 [HuRI, IntAct; PMID 25416956, 32296183]; HSD17B14 [IntAct, SPIKE; PMID 19060904, 31515488]; KCTD17 [HPRD, SPIKE; PMID 16189514, 16713569]; KCTD9 [HuRI, IntAct; PMID 25416956, 32296183]; KRT15 [HPRD, IntAct, SPIKE; PMID 16189514, 25416956, 16713569]; KRT38 [HuRI, IntAct; PMID 25416956, 32296183]; KRTAP5-9 [HuRI, IntAct; PMID 25416956, 32296183]; LDOC1 [HuRI, IntAct, SPIKE; PMID 19060904, 25416956, 32296183]; MAPRE1 [HuRI, IntAct; PMID 25416956, 32296183]; MCM6 [HPRD, SPIKE; PMID 16189514, 16713569]; MID2 [HuRI, IntAct; PMID 25416956, 32296183]; MKRN3 [HuRI, IntAct; PMID 25416956, 32296183]; MTUS2 [HuRI, IntAct, SPIKE; PMID 19060904, 21516116, 25416956]; NECAB2 [HPRD, SPIKE; PMID 16189514, 16713569]; NMI [HPRD, SPIKE; PMID 16189514, 16713569]; PNMA1 [HuRI, IntAct; PMID 25416956, 32296183]; POMP [HINT, Lit-BM-17, Wang; PMID 17948026, 29568061, 33961781, 35271311, 38600324, 26186194]; PSMA2 [HINT, HPRD, HuRI, IntAct, Lit-BM-17, Macrophage, SPIKE, Wang; PMID 12376572, 14733938, 15225636, 25599644, 27342858, 27428775, 27493187, 27791164, 28292943, 28541292, 29568061, 29636472, 30479383, 31292253, 32783951, 33961781, 34711951, 35271311, 35477760, 35858375, 38097652, 21988832, 32296183, 15887188, 19193609, 26186194, 9419215, 16713569]; PSMA3 [HINT, HPRD, HuRI, IntAct, Lit-BM-17, Macrophage, SPIKE, Wang; PMID 15225636, 22079093, 25599644, 26133119, 27342858, 27428775, 27493187, 27791164, 28292943, 28541292, 29167449, 29568061, 29636472, 30479383, 31283222, 31292253, 31473102, 32134919, 32783951, 33961781, 34045234, 34228444, 34548400, 34702852, 34711951, 35264557, 35477760, 35858375, 38097652, 38600324, 9451443, 21988832, 25416956, 32296183, 12376572, 26186194, 9311996, 9419215, 14733938, 16713569]; PSMA4 [HINT, HPRD, IntAct, Lit-BM-17, Macrophage, SPIKE, Wang; PMID 14733938, 15225636, 25599644, 26133119, 27342858, 27428775, 27493187, 27791164, 28292943, 28541292, 29167449, 29568061, 29636472, 30479383, 31283222, 31292253, 31473102, 32134919, 32783951, 33961781, 34045234, 34228444, 34548400, 34702852, 34711951, 35271311, 35477760, 35858375, 38097652, 38600324, 12376572, 26186194, 9311996, 9419215, 16713569]; PSMA5 [HINT, Macrophage, SPIKE, Wang; PMID 15225636, 25599644, 26133119, 27342858, 27428775, 27493187, 27791164, 28292943, 28541292, 29167449, 29568061, 29636472, 30479383, 31283222, 31292253, 31473102, 32134919, 32783951, 33961781, 34045234, 34228444, 34548400, 34702852, 34711951, 35264557, 35271311, 35477760, 35858375, 38097652, 38600324, 9419215, 16713569]; PSMA6 [HINT, Lit-BM-17, Macrophage, SPIKE, Wang; PMID 14733938, 15225636, 17948026, 25599644, 27791164, 33961781, 38600324, 12376572, 26186194, 9419215, 16713569]; PSMA7 [HINT, HPRD, IntAct, Lit-BM-17, Macrophage, SPIKE, Wang; PMID 14733938, 15225636, 17948026, 25599644, 27342858, 27428775, 27493187, 28541292, 29167449, 29568061, 29636472, 31283222, 31292253, 32134919, 33961781, 34045234, 34228444, 34548400, 34711951, 35271311, 35477760, 35858375, 38097652, 38600324, 12376572, 26186194, 9419215, 16713569]
Binding partners, no direction known: PSMB1 [HINT, HuRI, IntAct, Macrophage, SPIKE, Wang; PMID 25599644, 26133119, 27342858, 27428775, 27493187, 27791164, 28292943, 28541292, 29167449, 29568061, 29636472, 30479383, 31283222, 31292253, 31473102, 32134919, 32783951, 33961781, 34045234, 34228444, 34548400, 34702852, 34711951, 35264557, 35271311, 35477760, 35858375, 38097652, 38600324, 32296183, 9419215, 16713569]; PSMB10 [HINT, Lit-BM-17, Macrophage, SPIKE, Wang; PMID 14733938, 17506986, 17948026, 33961781, 9419215, 17145710]; PSMB2 [HINT, HPRD, IntAct, Lit-BM-17, Macrophage, SPIKE, Wang; PMID 14733938, 17506986, 17948026, 25599644, 29568061, 33961781, 35858375, 12376572, 26186194, 9419215, 17145710]; PSMB3 [HINT, Macrophage, Wang; PMID 25599644, 29568061, 33961781, 9419215]; PSMB4 [HINT, Macrophage, SPIKE, Wang; PMID 25599644, 26133119, 27342858, 27428775, 27493187, 27791164, 28292943, 28541292, 29167449, 29568061, 29636472, 30479383, 31283222, 31292253, 31473102, 32134919, 32783951, 33961781, 34045234, 34228444, 34548400, 34702852, 34711951, 35264557, 35477760, 35858375, 38097652, 38600324, 9419215, 16713569]; PSMB5 [HINT, HPRD, Lit-BM-17, Macrophage, Wang; PMID 14733938, 25599644, 33961781, 38600324, 12376572, 26186194, 9419215]; PSMB6 [HINT, Macrophage, Wang; PMID 25599644, 33961781, 9419215]; PSMB7 [HINT, Macrophage, Wang; PMID 25599644, 29568061, 33961781, 9419215]; PSMB8 [Macrophage, Wang; PMID 9419215]; PSMB9 [HINT, Lit-BM-17, Macrophage, Wang; PMID 17948026, 30833792, 33961781, 26186194, 9419215]; PSMC1 [HINT, Macrophage, Wang; PMID 19490896, 28292943, 35271311, 15653075, 9620878, 9741626]; PSMC2 [HINT, Macrophage, Wang; PMID 27342858, 27428775, 27791164, 28292943, 28541292, 29636472, 30479383, 32783951, 35271311, 35477760, 15653075, 9620878, 9741626]; PSMC3 [HINT, Macrophage, Wang; PMID 27342858, 27428775, 27791164, 28292943, 28541292, 29636472, 30479383, 32783951, 35271311, 35477760, 35858375, 15653075, 9620878, 9741626]; PSMC4 [Macrophage, Wang; PMID 15653075, 9620878, 9741626]; PSMC5 [Macrophage, Wang; PMID 15653075, 9620878, 9741626]; PSMC6 [HINT, Macrophage, Wang; PMID 19490896, 27342858, 30479383, 15653075, 9620878, 9741626]; PSMD1 [Macrophage, Wang; PMID 15653075, 9620878, 9741626]; PSMD11 [Macrophage, Wang; PMID 15653075, 9620878, 9741626]; PSMD13 [HINT, Macrophage, SPIKE, Wang; PMID 17353931, 35271311, 15653075, 9620878, 9741626]; PSMD2 [Macrophage, Wang; PMID 15653075, 9620878, 9741626]; PSMD3 [Macrophage, Wang; PMID 15653075, 9620878, 9741626]; PSMD4 [Macrophage, Wang; PMID 15653075, 9620878, 9741626]; PSMD5 [Macrophage, Wang; PMID 15653075, 9620878, 9741626]; PSMD6 [HINT, Macrophage, SPIKE, Wang; PMID 17353931, 35271311, 15653075, 9620878, 9741626, 17145710]; PSMD7 [Macrophage, Wang; PMID 15653075, 9620878, 9741626]; PSMD8 [Macrophage, Wang; PMID 15653075, 9620878, 9741626]; PSME1 [HINT, Macrophage, Wang; PMID 33961781, 35271311, 35858375, 15653075]; PSME2 [HINT, Macrophage, Wang; PMID 33961781, 35858375, 15653075]; PSME3IP1 [HINT, IntAct; PMID 33961781, 35271311]; PSME4 [HINT, Wang; PMID 31473102, 32134919, 33961781, 35271311, 35858375]
Binding partners, no direction known: RAD54B [HPRD, SPIKE; PMID 16189514, 16713569]; ROPN1 [HuRI, IntAct; PMID 25416956, 32296183]; TRAF6 [HINT, SPIKE; PMID 14743216, 17353931, 17145710]; TRIM23 [InnateDB, IntAct; PMID 25416956, 19060904]; TRIM27 [HuRI, IntAct; PMID 25416956, 32296183]; TSC22D4 [HPRD, SPIKE; PMID 16189514, 16713569]; UCHL5 [HINT, Wang; PMID 18922472, 19490896, 35271311]; VCP [HuRI, IntAct; PMID 25416956, 32296183]; VIM [HPRD, SPIKE; PMID 16189514, 16713569]

Intercellular roles and location: intracellular

Target: PSMA1
Identifier: P25786
Protein name: Proteasome subunit alpha type-1